ULK1: pathway-derived functional interactions
Reactome functional interaction network. Organism: Homo sapiens.

- ULK1 acts on [catalysis] AMBRA1, ATG14, BECN1, DENND3, DYNLL1, DYNLL2, FUNDC1, PIK3C3, PIK3R4, RIPK1, TRADD, TRAF2.
- ULK1 is acted on by [catalysis, same complex, shared input] PRKAA1, PRKAA2, PRKAB1, PRKAB2, PRKAG1, PRKAG2, PRKAG3.
- ULK1 is functionally linked, without direction, to [same complex, shared input] LAMTOR1, LAMTOR2, LAMTOR3, LAMTOR4, LAMTOR5, MLST8, MTOR, RAB11A, RAB11B, RHEB, RPTOR, RRAGA, RRAGB, RRAGC, RRAGD, SLC38A9, TBC1D14.
- ULK1 is functionally linked, without direction, to [same complex] ATG101, ATG13, RB1CC1.